Pathway: L-methionine biosynthesis via salvage pathway
Organism: Dictyostelium discoideum (Social amoeba)

Class: Amino-acid biosynthesis

Sub-pathway: L-methionine from S-methyl-5-thio-alpha-D-ribose 1-phosphate
Step 2 of 6: Probable methylthioribulose-1-phosphate dehydratase, gene DDB_G0284915, UniProt Q54NY7, EC 4.2.1.109
  5-(methylsulfanyl)-D-ribulose 1-phosphate = 5-methylsulfanyl-2,3-dioxopentyl phosphate + H2O [RHEA:15549]
  Cofactors: Zn(2+)
  Location: Cytoplasm
  Function: Catalyzes the dehydration of methylthioribulose-1-phosphate (MTRu-1-P) into 2,3-diketo-5-methylthiopentyl-1-phosphate (DK-MTP-1-P).
  Evidence for the pathway: by sequence model
Step 3 of 6: Enolase-phosphatase E1, gene enoph1, UniProt Q55FM6, EC 3.1.3.77
  5-methylsulfanyl-2,3-dioxopentyl phosphate + H2O = 1,2-dihydroxy-5-(methylsulfanyl)pent-1-en-3-one + phosphate [RHEA:21700]
  Cofactors: Mg(2+)
  Location: Cytoplasm. Nucleus
  Function: Bifunctional enzyme that catalyzes the enolization of 2,3-diketo-5-methylthiopentyl-1-phosphate (DK-MTP-1-P) into the intermediate 2-hydroxy-3-keto-5-methylthiopentenyl-1-phosphate (HK-MTPenyl-1-P), which is then dephosphorylated to form the acireductone 1,2-dihydroxy-3-keto-5-methylthiopentene (DHK-MTPene).
  Evidence for the pathway: by sequence model
Step 4 of 6: Enolase-phosphatase E1, gene enoph1, UniProt Q55FM6, EC 3.1.3.77
  5-methylsulfanyl-2,3-dioxopentyl phosphate + H2O = 1,2-dihydroxy-5-(methylsulfanyl)pent-1-en-3-one + phosphate [RHEA:21700]
  Cofactors: Mg(2+)
  Location: Cytoplasm. Nucleus
  Evidence for the pathway: by sequence model
Step 5 of 6: Acireductone dioxygenase, gene adi1, UniProt Q54ER6, EC 1.13.11.54, 1.13.11.53
  1,2-dihydroxy-5-(methylsulfanyl)pent-1-en-3-one + O2 = 4-methylsulfanyl-2-oxobutanoate + formate + 2 H(+) [RHEA:24504]
  1,2-dihydroxy-5-(methylsulfanyl)pent-1-en-3-one + O2 = 3-(methylsulfanyl)propanoate + CO + formate + 2 H(+) [RHEA:14161]
  Cofactors: Fe(2+), Ni(2+)
  Location: Cytoplasm. Nucleus
  Evidence for the pathway: by sequence model
